Pathway figure: The molecular mechanisms describing ARG-induced porcine alveolar macrophages activation response
Paper: Arctigenin Induces an Activation Response in Porcine Alveolar Macrophage Through TLR6-NOX2-MAPKs Signaling Pathway. Zheng Lu, et al. Front Pharmacol. 2018;9:475. PMC5962800, F9

Caption: Schematic representation of the molecular mechanisms describing ARG-induced porcine alveolar macrophages activation response.
